Causal activity model. Organism: Homo sapiens.

1. GTP 3',8'-cyclase activity, enabled by MOCS1 [direct assay: PMID 31996372]
   GTP(4-) (located in mitochondrial matrix) + S-adenosyl-L-methionine zwitterion (located in mitochondrial matrix) => (8S)-3',8-cyclo-7,8-dihydroguanosine 5'-triphosphate(4-) [PMID 31996372]
   occurs in: mitochondrial matrix [PMID 31996372]
   part of: Mo-molybdopterin cofactor biosynthetic process [PMID 16021469]

2. cyclic pyranopterin monophosphate synthase activity, enabled by MOCS1 [mutant phenotype: PMID 15180982]
   (8S)-3',8-cyclo-7,8-dihydroguanosine 5'-triphosphate(4-) => precursor Z(1-) [PMID 15180982]
   occurs in: mitochondrial matrix [PMID 31996372]
   part of: Mo-molybdopterin cofactor biosynthetic process [PMID 15180982]

3. molybdopterin synthase activity, enabled by MOCS2 [direct assay: PMID 12732628]
   precursor Z(1-) => molybdopterin(3-) [PMID 12732628]
   occurs in: cytosol [PMID 26705305]
   part of: Mo-molybdopterin cofactor biosynthetic process [PMID 12732628]

4. cysteine desulfurase activity, enabled by NFS1 [direct assay: PMID 16527810]
   input: L-cysteine zwitterion (located in cytosol) [PMID 16527810]
   occurs in: cytosol [PMID 23593335]
   part of: Mo-molybdopterin cofactor biosynthetic process [PMID 18650437]
   provides input for step 5 (MOCS3 molybdopterin-synthase sulfurtransferase activity)

5. molybdopterin-synthase sulfurtransferase activity, enabled by MOCS3 [direct assay: PMID 15073332]
   occurs in: cytosol [PMID 15073332]
   part of: Mo-molybdopterin cofactor biosynthetic process [PMID 15073332]
   provides input for step 6 (molybdopterin synthase activity); step 8 (GPHN molybdopterin adenylyltransferase activity) [direct assay: PMID 15073332]

6. molybdopterin synthase activity
   precursor Z(1-) => molybdopterin(3-) [PMID 15073332]
   occurs in: cytosol [PMID 26705305]
   part of: Mo-molybdopterin cofactor biosynthetic process [PMID 25709896]

7. molybdopterin-synthase adenylyltransferase activity, enabled by MOCS3 [sequence orthology: PMID 18491921]
   occurs in: cytosol [PMID 15073332]
   part of: Mo-molybdopterin cofactor biosynthetic process [PMID 15073332]
   directly positively regulates (+) step 8 (GPHN molybdopterin adenylyltransferase activity) [sequence orthology: PMID 18491921]

8. molybdopterin adenylyltransferase activity, enabled by GPHN [sequence similarity: PMID 23163752]
   molybdopterin(3-) + ATP(4-) (located in cytosol) => molybdopterin adenine dinucleotide(3-) [PMID 23163752]
   occurs in: cytosol [PMID 22270318]
   part of: Mo-molybdopterin cofactor biosynthetic process [PMID 26613940]

9. molybdopterin molybdotransferase activity, enabled by GPHN [sequence similarity: PMID 23163752]
   molybdopterin adenine dinucleotide(3-) + molybdate (located in cytosol) => Mo(VI)O2(OH)-molybdopterin cofactor(4-) [PMID 23163752]
   occurs in: cytosol [PMID 22270318]
   part of: Mo-molybdopterin cofactor biosynthetic process [PMID 26613940]

10. molybdenum cofactor sulfurtransferase activity, enabled by MOCOS [direct assay: PMID 34356852]
   Mo(VI)O2(OH)-molybdopterin cofactor(4-) + L-cysteine zwitterion (located in cytosol) => Mo(VI)(=O)(=S)(OH)-molybdopterin cofactor(4-) (located in cytosol) [PMID 11302742]
   occurs in: cytosol
   part of: Mo-molybdopterin cofactor biosynthetic process [PMID 11302742]

Gene products: GPHN, MOCOS, MOCS1, MOCS2, MOCS3, NFS1

Model: Mo-molybdopterin cofactor biosynthetic process (Human)